HTH-type transcriptional repressor BluR (bluR, b1162, UniProt P75989)

Organism: Escherichia coli K-12 MG1655
General function: transcription, DNA-templated
Specific function: Controls the expression of several small proteins that may play a role in biofilm maturation. Binds to and represses the operator of the ycgZ-ymgA-ariR-ymgC operon and also regulates ynaK. Binding is antagonized by BluF upon blue light (470 nm) irradiation. Blue light may increase the affinity of BluF for BluR, allowing it to be released from its operator.

Gene Ontology
Function: DNA binding; negative regulation of transcription, DNA-templated; sequence-specific DNA binding transcription factor activity; transcription, DNA-templated